Ortholog: nebulin-related-anchoring protein
KEGG ortholog K24421
Symbol: NRAP

Pathways:
* Cytoskeleton in muscle cells (map04820)

Functional classification:
* KEGG Orthology (KO) > Brite Hierarchies > Protein families: signaling and cellular processes > Domain-containing proteins not elsewhere classified
* Domain-containing proteins not elsewhere classified > LIM domain-containing proteins > LASP family proteins

Genes in model organisms:
* Homo sapiens (human): NRAP
* Mus musculus (house mouse): Nrap
* Rattus norvegicus (rat): Nrap
* Danio rerio (zebrafish): nrap

Cross-references:
* GO: 0051371

References:
* Mohiddin SA et al. Genomic organization, alternative splicing, and expression of human and mouse N-RAP, a nebulin-related LIM protein of striated muscle. Cell Motil Cytoskeleton 55:200-12 (2003) PMID:12789664
